Complex: LMA1 complex, TRX1 variant
Organism: Saccharomyces cerevisiae S288C
Complex Portal accession: CPX-1278
Also called: Low molecular weight activity complex
Assembly: Heteropentamer

Required for the trafficking of yeast vacuoles, such as homotypic vacuole and ER-derived COPII vesicle fusion with the Golgi. Acts synergistically with SEC18 to support vacuole fusion and acts in an early stage of the vacuole inheritance reaction. The reduction-oxidation activity of thioredoxin does not appear to be required for this function.

Gene Ontology: vacuole fusion, non-autophagic (GO:0042144); fungal-type vacuole (GO:0000324); cytoplasm (GO:0005737); membrane fusion priming complex (GO:0120124)

Components:
PBI2 (Protease B inhibitor 2, UniProt P0CT04)
TRX1 (Thioredoxin-1, UniProt P22217)

Evidence: biological system reconstruction evidence based on inference from background scientific knowledge used in manual assertion (ECO:0005547)
References: PMID 12914955